feruloyl-CoA hydratase/lyase
EC 4.1.2.61
Class: Lyases > Carbon-carbon lyases > Aldehyde-lyases
Systematic name: feruloyl-CoA hydro-lyase/vanillin-lyase (acetyl-CoA-forming)
Also called: hydroxycinnamoyl-CoA hydratase lyase; enoyl-CoA hydratase/aldolase; HCHL; ferB (gene name); couA (gene name)

[Reaction]
- feruloyl-CoA + H2O = vanillin + acetyl-CoA (overall reaction)
- (1a) feruloyl-CoA + H2O = 3-hydroxy-3-(4-hydroxy-3-methoxyphenyl)propanoyl-CoA
- (1b) 3-hydroxy-3-(4-hydroxy-3-methoxyphenyl)propanoyl-CoA = vanillin + acetyl-CoA

[Reactions in KEGG]
- Feruloyl-CoA + H2O <=> 4-Hydroxy-3-methoxy-benzaldehyde + Acetyl-CoA (R12566)
- Feruloyl-CoA + H2O <=> 4-Hydroxy-3-methoxyphenyl-beta-hydroxypropanoyl-CoA (R05772)
- 4-Hydroxy-3-methoxyphenyl-beta-hydroxypropanoyl-CoA <=> 4-Hydroxy-3-methoxy-benzaldehyde + Acetyl-CoA (R05773)

[Substrates]
- feruloyl-CoA; H2O; 3-hydroxy-3-(4-hydroxy-3-methoxyphenyl)propanoyl-CoA

[Products]
- vanillin; acetyl-CoA; 3-hydroxy-3-(4-hydroxy-3-methoxyphenyl)propanoyl-CoA

[Pathways]
- Biosynthesis of various alkaloids (map00996)
- Metabolic pathways (map01100)
- Biosynthesis of secondary metabolites (map01110)

[Comment]
- The enzyme is a member of the enoyl-CoA hydratase/isomerase superfamily. It catalyses a two-step process involving first the hydration of the double bond of feruloyl-CoA and then the cleavage of the resultant beta-hydroxy thioester by retro-aldol reaction. (E)-caffeoyl-CoA and (E)-4-coumaroyl-CoA are also substrates.

[Orthologs]
- feruloyl-CoA hydratase/lyase (ferB, K18383)

[History]
- EC 4.1.2.61 created 2020 (EC 4.1.2.41 created 2000, incorporated 2020, EC 4.2.1.101 created 2000, incorporated 2020)

[References]
- Pometto AL 3rd and Crawford DL. Whole-cell bioconversion of vanillin to vanillic acid by Streptomyces viridosporus. Appl Environ Microbiol 45:1582-5 (1983) PMID:6870241
- Narbad A and Gasson MJ. Metabolism of ferulic acid via vanillin using a novel CoA-dependent pathway in a newly-isolated strain of Pseudomonas fluorescens. Microbiology 144 ( Pt 5):1397-405 (1998) PMID:9611814
- Gasson MJ et al. Metabolism of ferulic acid to vanillin. A bacterial gene of the enoyl-SCoA hydratase/isomerase superfamily encodes an enzyme for the hydration and cleavage of a hydroxycinnamic acid SCoA thioester. J Biol Chem 273:4163-70 (1998) PMID:9461612
- Overhage J et al. Biochemical and genetic analyses of ferulic acid catabolism in Pseudomonas sp. Strain HR199. Appl Environ Microbiol 65:4837-47 (1999) PMID:10543794
- Bennett JP et al. A ternary complex of hydroxycinnamoyl-CoA hydratase-lyase (HCHL) with acetyl-CoA  and vanillin gives insights into substrate specificity and mechanism. Biochem J 414:281-9 (2008) PMID:18479250
- Hirakawa H et al. Anaerobic p-coumarate degradation by Rhodopseudomonas palustris and identification of CouR, a MarR repressor protein that binds p-coumaroyl coenzyme  A. J Bacteriol 194:1960-7 (2012) PMID:22328668
- Yang W et al. Characterization of two Streptomyces enzymes that convert ferulic acid to vanillin. PLoS One 8:e67339 (2013) PMID:23840666
